Alternative STAT-independent pathway of cytokine receptor cross-talk
Cooperativity of adaptive and innate immunity: implications for cancer therapy. Anil Shanker, et al. Cancer Immunol Immunother. ;60(8):1061-1074. PMC3508514, Fig. 3

The alternative STAT-independent pathway of cytokine receptor cross-talk. The schematic illustration depicts the alternative pathway of STAT-independent cytokine-mediated regulation of the expression of activating or inhibitory heterologous receptors. Cyto-kine receptors may directly communicate with other cellular receptor signalosomes within plasma membrane microdomains to initiate common downstream signaling pathways

Automatic matches of the figure's words to Homo sapiens gene names (unchecked): PIK3R5, PIK3R4, MAPK12, MAPK10, JAK1, MAPK13, TYK2, JAK2, MAPK9, MAPK11, MAPK14, PIK3R6, PIK3CA, MAPK1, MAPK8, PIK3R3, PIK3CB, JAK3, MAPK3, PIK3CG, PIK3CD
